# thioredoxin-dependent peroxiredoxin
KEGG ortholog K24158
Symbol: prx
EC: 1.11.1.24

Functional classification
- KEGG Orthology (KO) > Not Included in Pathway or Brite > Unclassified: metabolism > Enzymes with EC numbers
- Enzymes > 1. Oxidoreductases > 1.11  Acting on a peroxide as acceptor > 1.11.1  Peroxidases > 1.11.1.24  thioredoxin-dependent peroxiredoxin

Genes in model organisms
- Pseudomonas aeruginosa PAO1: PA3450
- Synechocystis sp. PCC 6803: slr1198

Cross-references
- COG: COG0450
- GO: 0051920

References
- Perez-Perez ME et al. A comprehensive analysis of the peroxiredoxin reduction system in the Cyanobacterium Synechocystis sp. strain PCC 6803 reveals that all five peroxiredoxins are thioredoxin dependent. J Bacteriol 191:7477-89 (2009) doi:10.1128/JB.00831-09
